Reaction: NADH + 3-keto Fusidic acid = fusidate + NAD(+)
Mass and charge balanced.
Compounds:
- NADH (MNXM10; chebi:57945), C21H27N7O14P2, charge -2, SMILES NC(=O)C1=CN([C@@H]2O[C@H](COP(=O)([O-])OP(=O)([O-])OC[C@H]3O[C@@H](N4C=NC5=C4N=CN=C5N)[C@H](O)[C@@H]3O)[C@@H](O)[C@H]2O)C=CC1
- 3-keto Fusidic acid (MNXM1137724; chebi:168345), C31H46O6, charge 0, SMILES CC(=O)O[C@H]1C[C@@]2(C)[C@@H](C[C@@H](O)[C@H]3[C@@]4(C)CCC(=O)[C@@H](C)[C@@H]4CC[C@@]32C)/C1=C(\CCC=C(C)C)C(=O)O
- fusidate (MNXM1106689; chebi:71321), C31H47O6, charge -1, SMILES CC(=O)O[C@H]1C[C@@]2(C)[C@@H](C[C@@H](O)[C@H]3[C@@]4(C)CC[C@@H](O)[C@@H](C)[C@@H]4CC[C@@]32C)/C1=C(\CCC=C(C)C)C(=O)[O-]
- NAD(+) (MNXM8; chebi:57540), C21H26N7O14P2, charge -1, SMILES NC(=O)C1=CC=C[N+]([C@@H]2O[C@H](COP(=O)([O-])OP(=O)([O-])OC[C@H]3O[C@@H](N4C=NC5=C4N=CN=C5N)[C@H](O)[C@@H]3O)[C@@H](O)[C@H]2O)=C1

The same reaction in each source database:
- SABIO-RK: NAD+ + Fusidic acid = NADH + H+ + 3-Keto Fusidic Acid

Names: 3alpha-hydroxysteroid 3-dehydrogenase (Si-specific)
EC numbers: 1.1.1.50 (3alpha-hydroxysteroid 3-dehydrogenase (Si-specific))
Source identifiers: SABIO-RK 14667
MetaNetX MNXR172503
